Relations of Homo sapiens BTD in PathBank, through Pathway Commons
The pairs below are inferred automatically from reactions and complexes. Any citations are for those, not for the pair itself.

BTD catalyses a step that precedes the step catalysed by SLC7A2 [PMID 1348489, 7509806, 7534987, 8001986, 8954799, 11342143 and 6 more].